Subunit: PHKG2
Organism: Homo sapiens

Complexes listed under this subunit:
- PHKG2 x4 [PDB; PDB:2y7j]